uridine(20) in tRNA (cpd42469) in ModelSEED biochemistry

Formed in:
- NADP + 5,6-dihydrouridine(20) in tRNA <=> NADPH + H+ + uridine(20) in tRNA (rxn53477)
- NAD + 5,6-dihydrouridine(20) in tRNA <=> NADH + H+ + uridine(20) in tRNA (rxn53478)